MSH4 (mutS homolog 4 (E. coli))
Signalling relations curated in SPIKE. Organism: Homo sapiens.

Member of: MSH4-MSH5 (complex); MUTS homologs (family)
Interacts with: MSH5 (IP) [PMID 16189514]; MLH1 (IP) [PMID 16189514]